A human disease entry

Genes:
  (SEDKF) MBTPS1 (membrane bound transcription factor peptidase, site 1)
  (SEDN) MIR140 (microRNA 140)
  (SEDH) BNIP1 (BCL2 interacting protein 1)

Name of this disease: Spondyloepiphyseal dysplasia
KEGG disease H02462
Category: Congenital malformation

Spondyloepiphyseal dysplasia (SED) refers to a heterogeneous group of disorders with primary involvement of vertebrae and epiphyseal centers of long bones. Three major types of SED are recognized SED congenita, pseudoachondroplasia, and SED tarda.

Subgroups:
  SED congenita
  Pseudoachondroplastic SED
  SED tarda
  Progressive pseudorheumatoid dysplasia
  SED with congenital joint dislocations
  SED Kimberley type
  Roifman syndrome
  SED Maroteaux type
  SED Kondo-Fu type (SEDKF)
  SED Nishimura type (SEDN)
  SED Holling type (SEDH)

Classification:
  Human diseases in ICD-11 classification > 20 Developmental anomalies > Multiple developmental anomalies or syndromes > LD24  Syndromes with skeletal anomalies as a major feature

Cross-references:
  ICD-11: LD24.3
  MeSH: D010009
  OMIM: 618392 618618 621345

References:
  Singhal A et al. True generalized microdontia and hypodontia with spondyloepiphyseal dysplasia. Case Rep Dent 2013:685781 (2013) doi:10.1155/2013/685781
  Kondo Y et al. Site-1 protease deficiency causes human skeletal dysplasia due to defective inter-organelle protein trafficking. JCI Insight 3:121596 (2018) PMID:30046013 [SEDKF]
  Grigelioniene G et al. Gain-of-function mutation of microRNA-140 in human skeletal dysplasia. Nat Med 25:583-590 (2019) PMID:30804514 [SEDN]
  Holling T et al. A homozygous hypomorphic BNIP1 variant causes an increase in autophagosomes and reduced autophagic flux and results in a spondylo-epiphyseal dysplasia. Hum Mutat 43:625-642 (2022) PMID:35266227 [SEDH]
